Organism: Homo sapiens

Regulation collected from pathway and interaction resources:
- PENK (Proenkephalin-A) activates [this gene product] [CellTalkDB, Fantom5, Guide2Pharma, HINT, Ramilowski2015, connectomeDB2020, iTALK, scConnect; PMID 11850634, 15163697, 23396314, 37591889]

Intercellular roles and location: cell surface, extracellular, plasma membrane, plasma membrane transmembrane, receptor, transmembrane

Target: MRGPRX1
Identifier: Q96LB2
Protein name: Mas-related G protein-coupled receptor member X1